SUMO conjugation/deconjugation cycle
The SUMO Pathway in Hematomalignancies and Their Response to Therapies. Mathias Boulanger, et al. Int J Mol Sci. 2019 Aug;20(16):3895. PMC6721055, F1

SUMO conjugation/deconjugation cycle. SUMO-1, -2, -3 precursors are maturated through the action of SUMO isopeptidases, which cleave the C-terminus of SUMO to reveal a Gly-Gly motif (1. Maturation). Mature SUMO is activated by forming an ATP-dependent thioester bond between its C terminal Glycine and the catalytic Cys of the E1 enzyme, the heterodimer SAE1/SAE2 (2. Activation). Activated SUMO is transferred, through trans-thiolation, to the catalytic cysteine of the E2 enzyme, Ubc9 (3. Conjugation). Ubc9 triggers the enzymatic transfer to the Lys (K) of the target protein, either alone or with the help of a SUMO E3 ligase through the formation of an isopeptide bond (4. Ligation). The target protein can be monoSUMOylated, multi and/or polySUMOylated. SUMO isopeptidases cleave SUMO from its substrate and thereby release free SUMO (5. Deconjugation).

Candidate Homo sapiens genes, from OCR of the figure and alias matching: SAE1, SUMO1, SUMO2, SUMO3, SUMO4, CS, RANP2, DES
Candidate Mus musculus genes, from OCR of the figure and alias matching: Sae1, cy, Sumo1, Sumo2, Sumo3, Cs, Des
